# Ribosomal frameshifting
Organism: Homo sapiens
Source: UniProt keyword, keyword

Members (21):
- 113, ATP7B, ERVFC1-1, ERVK-10, ERVK-11, ERVK-18, ERVK-19, ERVK-21, ERVK-24, ERVK-25, ERVK-5, ERVK-6, ERVK-7, ERVK-8, ERVK-9, HERV-K104, HERVK, OAZ1, OAZ2, OAZ3, PEG10